MAGED2: innate immunity interactions
Curated in InnateDB. Organism: Homo sapiens.

- RNF2 interacts with MAGED2 (physical association). coimmunoprecipitation, epithelial cell, prostate gland, PMID 24457600; affinity chromatography technology, PMID 24457600